YAP/TAZ
Type: protein family
Organism: Homo sapiens
Identifier: SIGNOR-PF120

Curated causal relations that act on it:
WWTR1 (WW domain-containing transcription regulator protein 1) up-regulates YAP/TAZ (protein family).
  Evidence (PMID 30224758): The transcription coactivators YAP/TAZ are ideal candidates to mediate cancer-specific transcriptional addictions. In fact, YAP/TAZ are genetically dispensable for homeostasis in many adult tissues9–17 while YAP/TAZ activation is a hallmark of many human malignancies13,17–19. Here we show that tumor transcriptional dependencies in fact overlap with tumor reliance on YAP/TAZ.

YAP1 (Transcriptional coactivator YAP1) up-regulates YAP/TAZ (protein family).
  Evidence (PMID 30224758): The transcription coactivators YAP/TAZ are ideal candidates to mediate cancer-specific transcriptional addictions. In fact, YAP/TAZ are genetically dispensable for homeostasis in many adult tissues9–17 while YAP/TAZ activation is a hallmark of many human malignancies13,17–19. Here we show that tumor transcriptional dependencies in fact overlap with tumor reliance on YAP/TAZ.

AMOT (Angiomotin) down-regulates the activity of YAP/TAZ (protein family) by binding.
  Evidence (PMID 21205866; Homo sapiens): AMOT inhibits YAP/TAZ by regulating YAP/TAZ localization via physical interaction and promoting YAP/TAZ phosphorylation by the Hippo pathway.

CTNNB1 (Catenin beta-1) down-regulates the activity of YAP/TAZ (protein family) by binding.
  Evidence (PMID 24976009; Homo sapiens): YAP/TAZ Are Transcriptionally Inactivated by Sequestration in the Destruction Complex. YAP and TAZ Are Sequestered in the Cytoplasm by the β-Catenin Destruction Complex. This analysis revealed that Axin1 not only bound established elements of the destruction complex (such as GSK3β, β-catenin and β-TrCP) but, remarkably, also strongly associated to endogenous YAP and TAZ (Figure 1A). To further confirm YAP/TAZ association to the destruction complex, we carried out immunoprecipitations for endogenous YAP/TAZ from extracts of control or Axin1/2-depleted HEK293 cells. As shown in Figure 1B, YAP and TAZ associate with endogenous Axin1, β-catenin, GSK3, and β-TrCP. mplex

SCF-betaTRCP (complex: SKP1, CUL1, BTRC) destabilizes YAP/TAZ (protein family) by ubiquitination.
  Evidence (PMID 23431053; Homo sapiens): Phosphorylation of YAP (S381) and TAZ (S311) by Lats1/2 primes subsequent phosphorylation events by casein kinase 1 (CK1d/e); this sequential phosphorylation results in recruitment of b-transducin repeat-containing proteins (b-TRCP; a subunit of the SCF ubiquitin E3 ligase) and consequently leads to degradation of YAP/TAZ